Reaction: 3-hydroxy-(7Z,10Z,13Z)-hexadecatrienoyl-CoA = (2E,7Z,10Z,13Z)-hexadecatetraenoyl-CoA + H2O
Not balanced or not checked.

The same reaction in each source database:
- BiGG: 3-hydroxy-(7Z,10Z,13Z)-hexadecatrienoyl-CoA = H2O H2O + (2E,7Z,10Z,13Z)-hexadecatetraenoyl-CoA

Names: Enoyl-CoA hydratase (16:4(2E,7Z,10Z,13Z))

Source identifiers: BiGG ECH164_2E7Z10Z13Z_m, BiGG ECH164_2E7Z10Z13Z_x
MetaNetX MNXR156067
